Organism: Homo sapiens
Source: CORUM
Cell line: plasma; spleen tissue; placenta tissue
Purification: affinity chromatography technology; molecular sieving; ion exchange chromatography
Reference: PMID 6256390

Subunits (1):
- GLA (galactosidase alpha): Alpha-galactosidase A; 2 copies

Complex: GLA homodimer
Human alpha-galactosidase A (GLA) is the lysosomal glycosidase responsible for the hydrolysis of terminal alpha-galactosidic linkages in various glycolipids.
Synonyms: Alpha-galactosidase A
Functions: alpha-galactosidase activity
Disease: Fabry disease is an inborn error of glycosphingolipid metabolism that results from the defective activity of the lysosomal hydrolase alpha-galactosidase A.
Drugs: Migalastat (1-deoxygalactonojirimycin) performs in vitro inhibition and intracellular enhancement of lysosomal alpha-galactosidase A activity in Fabry lymphoblasts (PMID: 10866822). Migalastat serves as a specific chemical chaperone for those mutant enzymes that fail to maintain their proper conformation to avoid excessive degradation and thus increases intracellular alpha-galactosidase A activity.
